Neat1 (MGI:MGI:1914211)
GO-CAM causal activity model. Organism: Mus musculus.

Annotated activities:
- Neat1 acts causally upstream of or within nuclear body organization [mutant phenotype: PMID 21444682]
- Neat1 acts causally upstream of or within cellular component maintenance [mutant phenotype: PMID 19217333]
- Neat1 acts causally upstream of or within response to wounding [expression pattern: PMID 24917243]
- Neat1 has protein binding; input Pspc1 [physical interaction: PMID 19217333]
Other statements:
- Neat1 (located in nuclear body) [direct assay: PMID 25145264]
- Neat1 (located in paraspeckles (part of interstitium of the testis)) [direct assay: PMID 22840402]
- Neat1 (located in paraspeckles) [direct assay: PMID 25145264]